Wnt/Beta-catenin canonical pathway
Modeling Intercellular Communication as a Survival Strategy of Cancer Cells: An In Silico Approach on a Flexible Bioinformatics Framework. Maura Cárdenas-García, et al. Bioinform Biol Insights. 2016;10:5-18. PMC4790585, F1

Wnt/β-catenin canonical pathway. When it is off, as most of the time occurs in normal cells, the β-catenin is linked to an enzyme complex that phosphorylates it? And this phosphorylation favors its ubiquitinylation and posterior emeute degradation in the proteasome. When the pathway is turned on, β-catenin promotes the transcription of genes involved in proliferation, differentiation, adhesion, and cell survival. Wnt cross talks with the MAPK pathway-related cytoskeletal rearrangement and cell survival way and G proteins. Red arrows indicate inhibition, green arrows indicate activation, previously modeled parts are shown in violet, and the new interactions added to the model in purple.

Automatic matches of the figure's words to Homo sapiens gene names (unchecked): GSK3B, APC, DVL3, DVL2, DVL1, CTNNB1, RAC1, DAAM1, DAAM2, RHOA, NIN, ROCK2, NLK, LEF1, BCL9
Automatic matches of the figure's words to Mus musculus gene names (unchecked): Apc, Dvl3, Dvl2, Dvl1, Ctnnb1, Rac1, Daam1, Daam2, Rhoa, ba, Nin, Rock2, Nlk, Lef1, Bcl9
